Families of one transporter superfamily:

1.A.24 - The Gap Junction-forming Connexin (Connexin) Family
1.A.36 - The Intracellular Chloride Channel (ICC) Family
1.A.64 - The Plasmolipin (Plasmolipin) Family
1.A.81 - The Low Affinity Ca2+ Channel (LACC) Family
1.A.82 - The LHFPL Tetraspan Protein (LTSP) Family
1.A.84 - The Calcium Homeostasis Modulator Ca2+ Channel (CALHM-C) Family
1.H.1 - The Claudin Tight Junction (Claudin1) Family
8.A.16 - The Ca+ Channel Auxiliary Subunit γ1-γ8 (CCAγ) Family
9.A.27 - The Non-Classical Protein Exporter (NCPE) Family
9.A.46 - The Clarin (CLRN) Family
9.B.41 - The Occludin (Occludin) Family
9.B.130 - The Tetraspan Vesicle Membrane Protein (TVP) Family
9.B.179 - The MscS/DUF475 (DUF475) Family

The entry described above is Tetraspan Junctional Complex Protein or MARVEL (4JC) Superfamily (Transporter Classification Database).